SBML model, repository sybila/biodivine-boolean-models: FGF pathway of Drosophila Signalling Pathways

Publication: PMID 23868318

Fig 3B from the following paper Logical modelling of Drosophila signalling pathways. Mbodj A, Junion G, Brun C, Furlong EE, Thieffry D. Mol Biosyst. 2013 Sep;9(9):2248-58. doi:10.1039/c3mb70187e

Compartments: extracellular; cytosol

Species
- Msk: symbol S_6; in extracellular; fixed. RPS6KA4 = ribosomal protein S6 kinase, 90kDa, polypeptide 4 UniProt ID: A0PJF8
- Sty: symbol S_9; in extracellular; fixed. Sprouty Protein UniProt ID: O44783 Gene Name: sty Gene ID: 38424
- Src42: symbol S_10; in extracellular; fixed. Src oncogene Gene Name: Src42A Gene ID: 35524
- Pyr: symbol S_11; in extracellular; fixed. PYR (Pyramus) a signaling molecule Gene Name: pyr Gene ID: 36255
- Ths: symbol S_12; in extracellular; fixed. Thisbe signaling molecule UniProt ID: Q6Q7I9 Gene Name: ths Gene ID: 36258
- Cnk: symbol S_15; in extracellular; fixed. Connector Enhancer of KSR (CNK) UniProt ID: Q7KNQ9 Gene Name: cnk Gene ID: 36952
- Ksr: symbol S_16; in extracellular; fixed. Protein Kinase Suppressor of RAS UniProt ID: Q24171 Gene Name: ksr Gene ID: 4066
- Bnl: symbol S_21; in extracellular; fixed. BNL Fibroblast Growth Factor (Branchless) UniProt ID: Q86NQ2 Gene Name: bnl
- Csw: symbol S_22; in extracellular; fixed. Tyrosine-protein phosphatase corkscrew (CSW) UniProt ID: P29349
- Raf: symbol S_1; in cytosol; initial 0; levels 0-1. RAF1 = v-raf-1 murine leukemia viral oncogene homolog 1
- Stumps: symbol S_2; in cytosol; initial 0; levels 0-1. The intracellular protein Stumps (also called Heartbroken or Stumps) UniProt ID: Q1WWH6 Gene Name: stumps
- Pnt: symbol S_3; in cytosol; initial 0; levels 0-1. Pointed (PNT) UniProt ID: B4HFD9 Gene Name: pnt
- Gap: symbol S_4; in cytosol; initial 0; levels 0-1. GTPase-activating protein 1 (GAP1) [fruit fly] UniProt ID: P48423 Gene Name: gap1
- Drk: symbol S_5; in cytosol; initial 0; levels 0-1. Downstream of receptor kinase (DRK) UniProt ID: Q08012 Gene Name: drk Gene ID: 3649
- Targets: symbol S_7; in cytosol; initial 0; levels 0-1. Target nodes from the paper [1]
- PLCg: symbol S_8; in cytosol; initial 0; levels 0-1. PLCG1 = phospholipase C, gamma 1 UniProt ID: P19174
- Sos: symbol S_13; in cytosol; initial 0; levels 0-1. SOS1 = son of sevenless homolog 1 (Drosophila) UniProt ID: Q07889 Gene Name: SOS1
- Dsor1: symbol S_14; in cytosol; initial 0; levels 0-1. Downstream of RAF1 (DSOR1) UniProt ID: X2JAZ3 Gene Name: Dsor1 Gene ID: 31872
- Btl: symbol S_17; in cytosol; initial 0; levels 0-1. (Breathless) BTL UniProt ID: B3M3I2 Gene Name: btl
- Aop: symbol S_18; in cytosol; initial 0; levels 0-1. transcriptional Co-repressor Anterior Open
- Htl: symbol S_19; in cytosol; initial 0; levels 0-1. Heartless, Drosophila FGF receptor) UniProt ID: Q07407 Gene Name: htl Gene ID: 4216
- Rl: symbol S_20; in cytosol; initial 0; levels 0-1. RL (Rolled/MAPK) mitogen-activated protein kinase ERK-A UniProt ID: P40417
- Ras: symbol S_23; in cytosol; initial 0; levels 0-1. Raspberry Ras-like protein 2 (RAS) UniProt ID: P04388 Gene Name: ras

Logical rules
- Raf: level 1 if S_23 = 1 and S_15 = 1 and S_10 = 1 and S_16 = 1; otherwise 0
   inputs: Cnk (activates), Ras (activates), Src42 (activates), Ksr (activates)
   Ras activates raf in conjunction with Cnk, Ksr, and Src42 [1, 2, 3,4 ,5, 6, 7, 8, 9, 10, 11, 12, 13, 14, 15, 16].
- Stumps: level 1 if S_19 = 1 or S_17 = 1; otherwise 0
   inputs: Btl (activates), Htl (activates)
   Htl activates Stumps [1]. Btl activates Stumps [1].
- Pnt: level 1 if S_20 = 1; otherwise 0
   inputs: Rl (activates)
   Rl activates Pnt [1, 2]
- Gap: level 1 if S_8 = 1; otherwise 0
   inputs: PLCg (activates)
   PLCg activates gap [1]
- Drk: level 1 if S_2 = 1 and S_22 = 1; otherwise 0
   inputs: Stumps (activates), Csw (activates)
   Csw positively regulates Drk [1]. Stumps positively regulates Drk [1, 2]
- Targets: level 1 if S_3 = 1 and not (S_18 = 1); otherwise 0
   inputs: Pnt (activates), Aop (inhibits)
   Pnt activates FGF targets [1, 2, 3, 4, 5, 6, 7]. Aop inhibits Targets [1, 8].
- PLCg: level 1 if S_5 = 1; otherwise 0
   inputs: Drk (activates)
   Drk activates PLCG [1]
- Sos: level 1 if S_5 = 1; otherwise 0
   inputs: Drk (activates)
   Drk activates SOS [1]
- Dsor1: level 1 if S_1 = 1; otherwise 0
   inputs: Raf (activates)
   Raf activates Dsor1 [1, 2].
- Btl: level 1 if S_21 = 1; otherwise 0
   inputs: Bnl (activates)
   Bnl activates Btl [1, 2]
- Aop: level 1 if not (S_20 = 1); otherwise 0
   inputs: Rl (inhibits)
   Rl inhibits Aop [1, 2].
- Htl: level 1 if S_11 = 1 or S_12 = 1; otherwise 0
   inputs: Ths (activates), Pyr (activates)
   Ths positively regulates Htl [1]. Pyr positively regulates Htl [1].
- Rl: level 1 if S_14 = 1 and S_6 = 1; otherwise 0
   inputs: Dsor1 (activates), Msk (activates)
   Dsor1 and MSK positively regulates Rl [1, 2, 3].
- Ras: level 1 if S_13 = 1 and S_13 = 1 or S_9 = 1 and not (S_4 = 1) and not (S_9 = 1) and not (S_4 = 1) or S_4 = 1 and S_13 = 1 and not (S_9 = 1); otherwise 0
   inputs: Sos (activates), Gap (dual effect), Sty (dual effect)
   Sos positively regulates ras [1, 2, 3]. Gap can positively and negatively regulates ras [1, 5]. Sos can positively and negatively regulates ras [1, 4].